MNXR182746: TrnRxn_cpd30638

Reaction: 2-(N-morpholino)ethanesulfonic acid [side 1] = 2-(N-morpholino)ethanesulfonic acid [side 2]
Mass and charge balanced. Transport between compartments.
Compounds:
- 2-(N-morpholino)ethanesulfonic acid (MNXM34724; chebi:39005), C6H13NO4S, charge 0, SMILES O=S(=O)(O)CCN1CCOCC1

The same reaction in each source database:
- ModelSEED rxn39139 (TrnRxn_cpd30638): 2-(N-morpholino)ethanesulfonic acid [inside] = 2-(N-morpholino)ethanesulfonic acid [outside]
